yessotoxin
Mus musculus, Comparative Toxicogenomics Database, MeSH C066632

Yessotoxin results in increased activity of protein:
- Mapk8 (PMID 21945047)
